Organisms with evidence: not recorded in this copy
Source: MetaCyc

Reactions in order:
1. hemigossypol => hemigossypolone
   no enzyme is linked to this step in the database
2. hemigossypolone + β-myrcene + an oxidized unknown electron carrier => heliocide H2 + a reduced unknown electron carrier
   no enzyme is linked to this step in the database
3. hemigossypolone + β-myrcene + an oxidized unknown electron carrier => heliocide H3 + a reduced unknown electron carrier
   no enzyme is linked to this step in the database
   follows step 1
4. hemigossypolone + (E)-β-ocimene + an oxidized unknown electron carrier => heliocide H1 + a reduced unknown electron carrier
   no enzyme is linked to this step in the database
   follows step 1
5. hemigossypolone + (E)-β-ocimene + an oxidized unknown electron carrier => heliocide H4 + a reduced unknown electron carrier
   no enzyme is linked to this step in the database
   follows step 1
6. hemigossypol-6-methyl ether => hemigossypolone-6-methyl ether
   no enzyme is linked to this step in the database
7. hemigossypolone-6-methyl ether + β-myrcene + an oxidized unknown electron carrier => heliocide B2 + a reduced unknown electron carrier
   no enzyme is linked to this step in the database
8. hemigossypolone-6-methyl ether + β-myrcene + an oxidized unknown electron carrier => heliocide B3 + a reduced unknown electron carrier
   no enzyme is linked to this step in the database
   follows step 6
9. hemigossypolone-6-methyl ether + (E)-β-ocimene + an oxidized unknown electron carrier => heliocide B1 + a reduced unknown electron carrier
   no enzyme is linked to this step in the database
   follows step 6
10. hemigossypolone-6-methyl ether + (E)-β-ocimene + an oxidized unknown electron carrier => heliocide B4 + a reduced unknown electron carrier
   no enzyme is linked to this step in the database
   follows step 6

This is the pathway heliocides biosynthesis

Identifier: PWY-5827
Pathway class: Terpenoid Biosynthesis
Linked pathways: hemigossypol-6-methyl ether -> gossypol biosynthesis; hemigossypol -> gossypol biosynthesis
Expected taxonomic range: Gossypium
Expected taxonomic range: Gossypium
